Reaction: reduced [NADPH--hemoprotein reductase] + O2 + sophoradiol = oxidized [NADPH--hemoprotein reductase] + soyasapogenol B + H2O
Not balanced or not checked.
Compounds:
- reduced [NADPH--hemoprotein reductase] (MNXM1090405; rheaG:11964)
- O2 (MNXM735438; chebi:15379), O2, charge 0, SMILES O=O
- sophoradiol (MNXM736973; chebi:62458), C30H50O2, charge 0, SMILES CC1(C)C[C@@H](O)[C@]2(C)CC[C@]3(C)C(=CC[C@@H]4[C@@]5(C)CC[C@H](O)C(C)(C)[C@@H]5CC[C@]43C)[C@@H]2C1
- oxidized [NADPH--hemoprotein reductase] (MNXM1090406; rheaG:11965)
- soyasapogenol B (MNXM731989; chebi:9209), C30H50O3, charge 0, SMILES CC1(C)C[C@@H](O)[C@]2(C)CC[C@]3(C)C(=CC[C@@H]4[C@@]5(C)CC[C@H](O)[C@](C)(CO)[C@@H]5CC[C@]43C)[C@@H]2C1
- H2O (WATER; mnx:WATER), H2O, charge 0, SMILES [H]O[H]

The same reaction in each source database:
- Rhea: sophoradiol + reduced [NADPH--hemoprotein reductase] + O2 = soyasapogenol B + oxidized [NADPH--hemoprotein reductase] + H2O + H(+)

Names: beta-amyrin 24-hydroxylase
EC numbers: 1.14.14.134 (beta-amyrin 24-hydroxylase)
Source identifiers: Rhea 30995
MetaNetX MNXR166691
